D-Sedoheptulose 7-phosphate + D-Glyceraldehyde 3-phosphate = D-Erythrose 4-phosphate + D-Fructose 6-phosphate ( Pentose phosphate cycle )

Organism: Homo sapiens
Source: INOH (Pathway Commons 12) MI0030379

Steps:

(1) Transference
Inputs: D-Sedoheptulose 7-phosphate + D-Glyceraldehyde 3-phosphate
Outputs: D-Fructose 6-phosphate + D-Erythrose 4-phosphate
Reversible.
Compartment: cell
Catalysed by: TALDO1
Where:
  D-Sedoheptulose 7-phosphate = sedoheptulose 7-phosphate
Follows, from another pathway: D-Sedoheptulose 7-phosphate + D-Glyceraldehyde 3-phosphate = D-Ribose 5-phosphate + D-Xylulose 5-phosphate ( Pentose phosphate cycle ); D-Fructose 6-phosphate + D-Glyceraldehyde 3-phosphate = D-Erythrose 4-phosphate + D-Xylulose 5-phosphate ( Pentose phosphate cycle )

Members (1): TALDO1